A KEGG ortholog group

Pathways
* Type I polyketide structures (map01052)

Functional classification
* KEGG Orthology (KO) > Brite Hierarchies > Protein families: metabolism > Polyketide biosynthesis proteins
* Polyketide biosynthesis proteins > Polyketide synthase (PKS) > Modular type I PKS > cis-AT PKS > Stigmatellin PKS

Name of this ortholog: stigmatellin polyketide synthase StiJ
KEGG ortholog K16413
Symbol: stiJ

References
* Gaitatzis N et al. The biosynthesis of the aromatic myxobacterial electron transport inhibitor stigmatellin is directed by a novel type of modular polyketide synthase. J Biol Chem 277:13082-90 (2002) PMID:11809757
